A KEGG ortholog group

Diseases
  3C syndrome (H01568)

Functional classification
  KEGG Orthology (KO) > Brite Hierarchies > Protein families: genetic information processing > Membrane trafficking
  KEGG Orthology (KO) > Brite Hierarchies > Protein families: genetic information processing > Ubiquitin system
  Membrane trafficking > Endosome - Lysosome transport > Others > Others
  Membrane trafficking > Protein recycling > Others > CCC complex
  Ubiquitin system > Ubiquitin ligases (E3) > Multi subunit type E3 > Multi subunit type E3 associated proteins

The ortholog described above: coiled-coil domain-containing protein 22
KEGG ortholog K23343
Symbol: CCDC22

Genes in model organisms
  Homo sapiens (human): CCDC22
  Mus musculus (house mouse): Ccdc22
  Drosophila melanogaster (fruit fly): CG9951
  Caenorhabditis elegans (nematode): R08E3.3
  Arabidopsis thaliana (thale cress): AT1G55830
  Rattus norvegicus (rat): Ccdc22
  Danio rerio (zebrafish): ccdc22

Cross-references
  GO: 0097602
  TC: 9.A.3.1.2

References
  Starokadomskyy P et al. CCDC22 deficiency in humans blunts activation of proinflammatory NF-kappaB signaling. J Clin Invest 123:2244-56 (2013) doi:10.1172/JCI66466
